Curated chemical-gene interactions, Comparative Toxicogenomics Database
Organism: Mus musculus

The compound results in increased expression of mRNA:
- Cdkn1a, Chat, Map2, Ngf, Ngfr, Slc18a3, Slc5a7 (PMID 24599032)

The compound results in increased expression of protein:
- Chat, Map2, Ngfr (PMID 24599032)

The compound results in decreased secretion of protein:
- Lpl (PMID 8988629)

Interactions in context:
- the compound results in increased phosphorylation of and results in increased activity of AKT1 protein (PMID 24599032)
- staurosporine aglycone inhibits the reaction [the compound results in increased expression of CDKN1A mRNA] (PMID 24599032)
- staurosporine aglycone inhibits the reaction [the compound results in increased expression of CHAT mRNA] (PMID 24599032)
- staurosporine aglycone inhibits the reaction [the compound results in increased expression of CHAT protein] (PMID 24599032)
- the compound results in increased phosphorylation of and results in increased activity of MAPK1 protein (PMID 24599032)
- the compound results in increased phosphorylation of and results in increased activity of MAPK3 protein (PMID 24599032)
- P2RX7 gene mutant form results in decreased susceptibility to the compound (PMID 30545933)

Effects on cell and tissue processes:
- the compound results in increased acetylcholine biosynthetic process, in Brain, Cell Line, Tumor (PMID 24599032)
- the compound results in increased ERK1 and ERK2 cascade, in Brain, Cell Line, Tumor (PMID 24599032)
- the compound results in increased neuron differentiation, in Brain, Cell Line, Tumor (PMID 24599032)
- [the compound co-treated with Adenosine Triphosphate] results in increased positive regulation of cytosolic calcium ion concentration, in Microglia, Cell Line, Transformed (PMID 30545933)
- the compound promotes the reaction [Adenosine Triphosphate results in increased positive regulation of cytosolic calcium ion concentration], in Microglia, Cell Line, Transformed (PMID 30545933)
- P2RX7 gene mutant form inhibits the reaction [[the compound co-treated with Adenosine Triphosphate] results in increased positive regulation of cytosolic calcium ion concentration], in Microglia, Cell Line, Transformed (PMID 30545933)
- the compound results in increased regulation of neurotrophin TRK receptor signaling pathway, in Brain, Cell Line, Tumor (PMID 24599032)

Compound: ginsenoside Rd (MeSH C049863)
